Gibberellin A12 aldehyde (cpd03633) in ModelSEED biochemistry

formula C20H27O3, charge -1, mass 315.0; SMILES C=C1C[C@]23C[C@H]1CC[C@H]2[C@]1(C)CCC[C@@](C)(C(=O)[O-])[C@H]1[C@@H]3C=O; InChIKey ZCTUNYRXJKLWPY-LLCOKINKSA-M

Synonyms: (1R,2S,3S,4R,8S,9S,12R)-2-formyl-4,8-dimethyl-13-methylidenetetracyclo[10.2.1.0(1,9).0(3,8)]pentadecane-4-carboxylate; (1alpha,4aalpha,4bbeta,10beta)-10-formyl-1,4a-dimethyl-8-methylenegibbane-1-carboxylate; 10beta-formyl-1beta,4a-dimethyl-8-methylidene-4aalpha,4bbeta-gibbane-1alpha-carboxylate; GA12-aldehyde; gibberellin A12-aldehyde

KEGG C06093; MetaCyc CPD1F-138; ChEBI 57432

Formed in:
- NADPH + O2 + H+ + (-)-Kaur-16-en-7beta-ol-19-oic acid => 2 H2O + NADP + Gibberellin A12 aldehyde (rxn04169, EC 1.14.13.79)
- NADPH + O2 + (-)-Kaur-16-en-7beta-ol-19-oic acid <=> NADP + Gibberellin A12 aldehyde (rxn30999)
- O2 + (-)-Kaur-16-en-7beta-ol-19-oic acid + Reduced flavin <=> 2 H2O + H+ + Gibberellin A12 aldehyde + Flavin (rxn46597)
- 2 O2 + 4 H+ + Kaurenic acid + 4 reduced [2Fe-2S]-[ferredoxin] <=> 3 H2O + Gibberellin A12 aldehyde + 4 oxidized [2Fe-2S]-[ferredoxin] (rxn48868)
- O2 + (-)-Kaur-16-en-7beta-ol-19-oic acid + reduced [NADPH--hemoprotein reductase] <=> 2 H2O + H+ + Gibberellin A12 aldehyde + oxidized [NADPH--hemoprotein reductase] (rxn49515)
- O2 + 2 H+ + (-)-Kaur-16-en-7beta-ol-19-oic acid + 2 reduced [2Fe-2S]-[ferredoxin] <=> 2 H2O + Gibberellin A12 aldehyde + 2 oxidized [2Fe-2S]-[ferredoxin] (rxn55078)
Consumed in:
- NADPH + O2 + Gibberellin A12 aldehyde => H2O + NADP + Gibberellin A12 (rxn04171, EC 1.14.13.79)
- Gibberellin A12 aldehyde <=> Gibberellin A53 aldehyde (rxn04201)
- Gibberellin A12 aldehyde => Gibberellin A14 aldehyde (rxn04214)
- NADPH + O2 + H+ + Gibberellin A12 aldehyde => H2O + NADP + Gibberellin A14 aldehyde (rxn24172, EC 1.14.11.-)
- NADPH + O2 + Gibberellin A12 aldehyde => NADP + Gibberellin A14 aldehyde (rxn30876)
- O2 + Gibberellin A12 aldehyde + Reduced flavin <=> H2O + H+ + Gibberellin A14 aldehyde + Flavin (rxn42987)
- O2 + Gibberellin A12 aldehyde + Reduced flavin <=> H2O + 2 H+ + Gibberellin A12 + Flavin (rxn48426)
- H2O + Gibberellin A12 aldehyde + Sulfur-Acceptors <=> 3 H+ + Gibberellin A12 + Donor-H2 (rxn49225)
- O2 + Gibberellin A12 aldehyde + reduced [NADPH--hemoprotein reductase] <=> H2O + 2 H+ + Gibberellin A12 + oxidized [NADPH--hemoprotein reductase] (rxn49498)
- O2 + 2-Oxoglutarate + Gibberellin A12 aldehyde => CO2 + Succinate + H+ + Gibberellin A12 (rxn54934)